Koduru2022 - Lactobacillus casei LC5 (BioModels MODEL2210190003): Arginine and proline metabolism
Organism: Lacticaseibacillus casei
10 reactions and 10 genes.

1. argininosuccinate lyase, EC 4.3.2.1
   N(omega)-(L-Arginino)succinate <=> L-Arginine + Fumarate  (cytosol)
   Genes: COBRAProtein96

2. glutamate 5-kinase, EC 2.7.2.11
   ATP + L-Glutamate => ADP + L-Glutamate 5-phosphate  (cytosol)
   Genes: COBRAProtein277

3. glutamate-5-semialdehyde dehydrogenase, EC 1.2.1.41
   L-Glutamate 5-phosphate + H+ + Nicotinamide adenine dinucleotide phosphate - reduced => L-Glutamate 5-semialdehyde + Nicotinamide adenine dinucleotide phosphate + Phosphate  (cytosol)
   Genes: COBRAProtein225

4. L-glutamate 5-semialdehyde dehydratase (spontaneous), EC 4.2.1.19
   L-Glutamate 5-semialdehyde <=> 1-Pyrroline-5-carboxylate + H2O + H+  (cytosol)

5. pyrroline-5-carboxylate reductase, EC 1.5.1.2
   1-Pyrroline-5-carboxylate + 2 H+ + Nicotinamide adenine dinucleotide phosphate - reduced => Nicotinamide adenine dinucleotide phosphate + L-Proline  (cytosol)
   Genes: COBRAProtein397

6. L-Proline:NAD+ 5-oxidoreductase, EC 1.5.1.2
   1-Pyrroline-5-carboxylate + 2 H+ + Nicotinamide adenine dinucleotide - reduced => Nicotinamide adenine dinucleotide + L-Proline  (cytosol)
   Genes: COBRAProtein397

7. acetylornithine deacetylase, EC 3.5.1.16
   N2-Acetyl-L-ornithine + H2O => Acetate + L-Ornithine  (cytosol)
   Genes: COBRAProtein394

8. L ornithine carboxy lyase putrescine forming, EC 4.1.1.17
   H+ + L-Ornithine => CO2 + Putrescine  (cytosol)
   Genes: COBRAProtein603 or COBRAProtein165

9. ornithine cyclodeaminase, EC 4.3.1.12
   L-Ornithine => H+ + Ammonia + L-Proline  (cytosol)
   Genes: COBRAProtein646 or COBRAProtein647

10. 3-keto-L-gulonate 6-phosphate decarboxylase, EC 2.7.2.8
   N-Acetyl-L-glutamate + ADP => N-Acetyl-L-glutamyl 5-phosphate + ATP  (cytosol)
   Genes: COBRAProtein669

Genes: COBRAProtein96, COBRAProtein225, COBRAProtein277, COBRAProtein394, COBRAProtein397, COBRAProtein603, COBRAProtein165, COBRAProtein646, COBRAProtein647, COBRAProtein669